Ligand: PODXL2
Organism: Homo sapiens
Protein name: Podocalyxin-like protein 2

Receptors in cell-cell communication lists:
- SELL (L-selectin): listed by Baccin 2019 (via LIANA), CellPhoneDB v5, CellTalkDB, Cellinker (via LIANA), ConnectomeDB2025, EMBRACE (via LIANA), ICELLNET v2, LIANA consensus, LRdb, NicheNet v1, NicheNet v2, OmniPath ligrecextra, Ramilowski 2015, connectomeDB2020, iTALK; Signaling by Podocalyxin-like protein; ligand-receptor; Cell adhesion; plasma membrane ligand; literature supported; stimulation; PMID 18606703, 12889478, 26198319, 32196115
- SELE (E-selectin): listed by CellPhoneDB v5, ConnectomeDB2025, ICELLNET v2; Signaling by Podocalyxin-like protein; ligand-receptor; Cell adhesion; PMID 18606703
- SELP (P-selectin): listed by CellPhoneDB v5, ConnectomeDB2025, ICELLNET v2; Signaling by Podocalyxin-like protein; ligand-receptor; Cell adhesion; PMID 18606703